RHEA:85527: D-xylulose 5-phosphate:acyl-carrier protein glycolyltransferase system

Enzyme classification: EC 2.3.1.330, D-xylulose 5-phosphate:acyl-carrier protein glycolyltransferase system
Equation: N(6)-[(R)-lipoyl]-L-lysyl-[lipoyl-carrier protein] + D-xylulose 5-phosphate + holo-[ACP] = glycoloyl-[ACP] + N(6)-[(R)-dihydrolipoyl]-L-lysyl-[lipoyl-carrier protein] + D-glyceraldehyde 3-phosphate
Left side:
- N(6)-[(R)-lipoyl]-L-lysyl-[lipoyl-carrier protein]: GENERIC:10502; reactive part N(6)-[(R)-lipoyl]-L-lysine residue (CHEBI:83099)
- D-xylulose 5-phosphate [D-xylulose 5-phosphate(2−)]: CHEBI:57737; formula C5H9O8P, charge -2; SMILES O=C(CO)[C@@H](O)[C@H](O)COP(=O)([O-])[O-]
- holo-[ACP]: GENERIC:9685; reactive part O-(pantetheine-4'-phosphoryl)-L-serine residue (CHEBI:64479)
Right side:
- glycoloyl-[ACP]: GENERIC:20668; reactive part O-(S-glycolylpantetheine-4'-phosphoryl)-L-serine residue (CHEBI:234475)
- N(6)-[(R)-dihydrolipoyl]-L-lysyl-[lipoyl-carrier protein]: GENERIC:16355; reactive part N(6)-[(R)-dihydrolipoyl]-L-lysine residue (CHEBI:83100)
- D-glyceraldehyde 3-phosphate [D-glyceraldehyde 3-phosphate(2−)]: CHEBI:59776; formula C3H5O6P, charge -2; SMILES O=C[C@H](O)COP(=O)([O-])[O-]
Reaction SMILES (left to right): *N[C@@H](CCCCNC(=O)CCCC[C@@H]1CCSS1)C(*)=O.O=C(CO)[C@@H](O)[C@H](O)COP(=O)([O-])[O-].*N[C@@H](COP(=O)([O-])OCC(C)(C)[C@@H](O)C(=O)NCCC(=O)NCCS)C(*)=O>>*N[C@@H](COP(=O)([O-])OCC(C)(C)[C@@H](O)C(=O)NCCC(=O)NCCSC(=O)CO)C(*)=O.*N[C@@H](CCCCNC(=O)CCCC[C@@H](S)CCS)C(*)=O.[H]C(=O)[C@H](O)COP(=O)([O-])[O-]
Status: approved, chemically balanced.
Cross-references: MetaCyc RXN-24614; KEGG R13512
Comment: Mutli-step reaction: RHEA:85859 and RHEA:85863

Literature: PMID:22586110
